Reaction: H+ + NADPH + all-trans-Retinal <-> NADP+ + Retinol (SABIO-RK)

Homo sapiens: retinol dehydrogenase (EC 1.1.1.105).
  all-trans-Retinal + H+ + NADPH => Retinol + NADP+; recombinant; pH 7.4, 37 °C; concentration(NADPH) 0.0005 M, Km(all-trans-Retinal) 5e-07 ± 5e-08 M, concentration(unknown compound) 0.00125 mg/ml, Vmax 3e-07 ± 8.333e-09 mol s^-1 g^-1, Vmax/Km(all-trans-Retinal) 0.6 l g^-1 s^-1, concentration(all-trans-Retinal) 2.5e-07 to 2.5e-06 M
  H+ + all-trans-Retinal + NADPH => NADP+ + Retinol; recombinant; pH 7.4, 37 °C; concentration(all-trans-Retinal) 5e-06 M, Km(NADPH) 2.3e-07 ± 2e-08 M, concentration(unknown compound) 0.00125 mg/ml, concentration(NADPH) 1.25e-07 to 2.5e-05 M
  H+ + NADPH + all-trans-Retinal => Retinol + NADP+; pH 7.4, 37 °C; concentration(all-trans-Retinal) 5e-08 to 3.2e-06 M, concentration(NADPH) 0.001 M, Km(all-trans-Retinal) 2e-07 ± 1e-08 M, Vmax 6.833e-07 ± 1.667e-08 mol s^-1 g^-1, concentration(unknown compound) 2e-05 to 0.0001 mg/ml
  NADPH + all-trans-Retinal + H+ => NADP+ + Retinol; recombinant; pH 7.4, 37 °C; concentration(unknown compound) 2e-05 to 0.0001 mg/ml, kcat 0.3 s^-1, concentration(NADPH) 0.001 M, concentration(all-trans-Retinal) 5e-08 to 3.2e-06 M, Km(all-trans-Retinal) 1.2e-07 ± 1e-07 M, kcat/Km(all-trans-Retinal) 2.5e+06 M^-1 s^-1, Vmax 8.433e-06 ± 2.167e-07 mol s^-1 g^-1
  Retinol + NADP+ => H+ + NADPH + all-trans-Retinal; pH 7.4, 37 °C; Vmax 2.2e-07 ± 5e-09 mol s^-1 g^-1, Km(Retinol) 7e-07 ± 4e-08 M, concentration(Retinol) 1e-07 to 3.2e-06 M, concentration(NADP+) 0.001 M, concentration(unknown compound) 2e-05 to 0.0001 mg/ml
  NADP+ + Retinol => NADPH + H+ + all-trans-Retinal; pH 7.4, 37 °C; concentration(unknown compound) 2e-05 to 0.0001 mg/ml, concentration(Retinol) 5e-06 M, concentration(NADP+) 2e-07 to 5.12e-05 M, Km(NADP+) 4e-07 ± 2e-07 M, Vmax 1.45e-07 ± 1.333e-08 mol s^-1 g^-1
  Retinol + NADP+ => H+ + all-trans-Retinal + NADPH; recombinant; pH 7.4, 37 °C; concentration(NADP+) 2e-07 to 5.12e-05 M, Km(NADP+) 1e-06 ± 1e-07 M, concentration(unknown compound) 2e-05 to 0.0001 mg/ml, concentration(Retinol) 5e-06 M, Vmax 4.167e-06 ± 6.667e-08 mol s^-1 g^-1
  all-trans-Retinal + H+ + NADPH => Retinol + NADP+; pH 7.4, 37 °C; concentration(unknown compound) 2e-05 to 0.0001 mg/ml, Km(NADPH) 4.8e-07 ± 2e-08 M, concentration(NADPH) 1e-07 to 6.4e-06 M, Vmax 7.333e-07 ± 1e-08 mol s^-1 g^-1, concentration(all-trans-Retinal) 5e-06 M
  H+ + NADPH + all-trans-Retinal => Retinol + NADP+; recombinant; pH 7.4, 37 °C; concentration(unknown compound) 2e-05 to 0.0001 mg/ml, concentration(all-trans-Retinal) 5e-06 M, concentration(NADPH) 1e-07 to 6.4e-06 M, Km(NADPH) 4.7e-07 ± 4e-08 M, Vmax 8.833e-06 ± 1.667e-07 mol s^-1 g^-1
Homo sapiens: retinol dehydrogenase (EC 1.1.1.105), RDH11 (Q8TC12). Source: Evidence that the human gene for prostate short-chain dehydrogenase/reductase (PSDR1) encodes a novel retinal reductase (RalR1) (PMID 12036956).
  Retinol + NADP+ => H+ + NADPH + all-trans-Retinal; tissue prostate; recombinant; pH 7.4, 37 °C; concentration(Retinol) 5e-07 to 1e-05 M, concentration(unknown compound) 0.015 mg/ml, Vmax 1.583e-08 ± 6.667e-10 mol s^-1 g^-1, Km(Retinol) 1.3e-06 ± 2e-07 M, concentration(NADP+) 0.001 M, Vmax/Km(Retinol) 0.01167 l g^-1 s^-1
  Retinol + NADP+ => H+ + all-trans-Retinal + NADPH; tissue prostate; recombinant; pH 7.4, 37 °C; Km(NADP+) 8e-07 ± 2e-07 M, concentration(NADP+) 1.25e-06 to 1.5e-05 M, concentration(unknown compound) 0.015 mg/ml
Homo sapiens: retinol dehydrogenase (EC 1.1.1.105), RDH11 (Q8TC12). Source: Properties of short-chain dehydrogenase/reductase RalR1: characterization of purified enzyme, its orientation in the microsomal membrane, and distribution in  human tissues and cell lines (PMID 14674758).
  NADP+ + Retinol => NADPH + all-trans-Retinal + H+; recombinant; pH 7.4, 37 °C; concentration(Retinol) 1e-07 to 3.2e-06 M, kcat/Km(Retinol) 3e+05 M^-1 s^-1, kcat 0.1833 s^-1, Vmax 5e-06 ± 3.333e-07 mol s^-1 g^-1, concentration(unknown compound) 2e-05 to 0.0001 mg/ml, concentration(NADP+) 0.001 M, Km(Retinol) 6e-07 ± 1e-07 M
Homo sapiens: aldehyde reductase (EC 1.1.1.21).
  NADPH + all-trans-Retinal + H+ => Retinol + NADP+; rate law Michaelis-Menten; recombinant; pH 7.4, 37 °C; concentration(unknown compound) 1e-05 to 0.0001 mg/ml, concentration(NADPH) 0.0005 M, kcat 0.45 ± 0.01667 s^-1, concentration(all-trans-Retinal) 6e-08 to 6e-06 M, Km(all-trans-Retinal) 6e-07 ± 1e-07 M, kcat/Km(all-trans-Retinal) 7.5e+05 ± 1.267e+05 M^-1 s^-1
  NADPH + all-trans-Retinal + H+ => Retinol + NADP+; rate law Competitive inhibition; recombinant; pH 7.5, 25 °C; Ki(Tween 80) 2.5e-05, concentration(unknown compound) 1e-05 to 0.0001 mg/ml, concentration(Tween 80) 1e-05 to 0.0002, concentration(all-trans-Retinal) 7.9e-07 to 5.6e-05 M, concentration(NADPH) 0.0002 M
  NADPH + all-trans-Retinal + H+ => Retinol + NADP+; recombinant; pH 7.5, 25 °C; concentration(NADPH) 0.0002 M, kcat 0.006167 ± 0.0003333 s^-1
Homo sapiens: aldehyde reductase (EC 1.1.1.21), AKR1B10 (O60218). Source: Comparative functional analysis of human medium-chain dehydrogenases, short-chain dehydrogenases/reductases and aldo-keto reductases with retinoids (PMID 16787387).
  NADP+ + Retinol => NADPH + all-trans-Retinal + H+; rate law Michaelis-Menten; recombinant; pH 7.4, 37 °C; kcat 0.12 ± 0.005 s^-1, concentration(unknown compound) 1e-05 to 0.0001 mg/ml, Km(Retinol) 4e-07 ± 1e-07 M, kcat/Km(Retinol) 3e+05 ± 7.5e+04 M^-1 s^-1, concentration(NADP+) 0.0005 M, concentration(Retinol) 4e-08 to 4e-06 M
Homo sapiens: aldehyde reductase (EC 1.1.1.21), AKR1B10 (O60218). Source: Structural basis for the high all-trans-retinaldehyde reductase activity of the tumor marker AKR1B10 (PMID 18087047).
  NADPH + all-trans-Retinal + H+ => Retinol + NADP+; Km(all-trans-Retinal) 0.00015 ± 2e-05 M, concentration(NADPH) 0.0005 M, concentration(Enzyme) 1e-05 to 0.0001 mg/ml, kcat/Km(all-trans-Retinal) 2.183e+05 ± 3.333e+04 M^-1 s^-1, kcat 0.03333 ± 0.001 s^-1, concentration(all-trans-Retinal) 1.5e-05 to 0.0015 M
  NADPH + H+ + all-trans-Retinal => Retinol + NADP+; kcat/Km(all-trans-Retinal) 2.117e+05 ± 2.333e+04 M^-1 s^-1, concentration(all-trans-Retinal) 6e-05 to 0.006 M, kcat 0.1283 ± 0.005 s^-1, concentration(NADPH) 0.0005 M, Km(all-trans-Retinal) 0.0006 ± 0.0001 M, concentration(Enzyme) 1e-05 to 0.0001 mg/ml
  H+ + NADPH + all-trans-Retinal => NADP+ + Retinol; concentration(Enzyme) 1e-05 to 0.0001 mg/ml, concentration(NADPH) 0.0005 M, kcat 0.05833 ± 0.0001667 s^-1, kcat/Km(all-trans-Retinal) 5.833e+04 ± 5333 M^-1 s^-1, Km(all-trans-Retinal) 0.001 ± 0.0003 M, concentration(all-trans-Retinal) 0.0001 to 0.01 M
  H+ + NADPH + all-trans-Retinal => NADP+ + Retinol; recombinant; pH 7.5, 25 °C; kcat 0.2967 ± 0.01667 s^-1, concentration(NADPH) 0.0002 M
  all-trans-Retinal + NADPH + H+ => Retinol + NADP+; kcat 0.07333 ± 0.0003333 s^-1, concentration(NADPH) 0.0002 M
  NADPH + H+ + all-trans-Retinal => NADP+ + Retinol; inhibited by Tolrestat; IC50(Tolrestat) 1.16e-08 ± 2.9e-09 M, concentration(all-trans-Retinal) 5e-07 M, concentration(Enzyme) 1e-05 to 0.0001 mg/ml
Homo sapiens: aldehyde reductase (EC 1.1.1.21), AKR1B1 (P15121). Source: Comparative functional analysis of human medium-chain dehydrogenases, short-chain dehydrogenases/reductases and aldo-keto reductases with retinoids (PMID 16787387).
  H+ + NADPH + all-trans-Retinal => Retinol + NADP+; rate law Michaelis-Menten; recombinant; pH 7.4, 37 °C; Km(all-trans-Retinal) 1.1e-06 ± 1e-07 M, kcat/Km(all-trans-Retinal) 5333 ± 500 M^-1 s^-1, concentration(all-trans-Retinal) 1.1e-07 to 1.1e-05 M, kcat 0.005833 ± 0.0001667 s^-1, concentration(unknown compound) 0.001 to 0.004 mg/ml, concentration(NADPH) 0.0005 M
Rana perezi: alcohol dehydrogenase (NADP+) (EC 1.1.1.2), ADH8 (O57380). Source: Crystal structure of the vertebrate NADP(H)-dependent alcohol dehydrogenase (ADH8) (PMID 12818203).
  NADPH + all-trans-Retinal + H+ => NADP+ + Retinol; kcat/Km(all-trans-Retinal) 5.633e+05 M^-1 s^-1